L-serine biosynthesis in Neisseria meningitidis serogroup B (strain ATCC BAA-335 / MC58)

Class: Amino-acid biosynthesis

Sub-pathway: L-serine from 3-phospho-D-glycerate
Step 2 of 3: Phosphoserine aminotransferase, gene serC (NMB1640), UniProt P57007, EC 2.6.1.52
  O-phospho-L-serine + 2-oxoglutarate = 3-phosphooxypyruvate + L-glutamate [RHEA:14329]
  4-(phosphooxy)-L-threonine + 2-oxoglutarate = (R)-3-hydroxy-2-oxo-4-phosphooxybutanoate + L-glutamate [RHEA:16573]
  Cofactors: pyridoxal 5'-phosphate
  Location: Cytoplasm
  Evidence for the pathway: by sequence model
